Curated chemical-gene interactions, Comparative Toxicogenomics Database
Organism: Oncorhynchus mykiss

The compound results in decreased activity of protein:
- CYP19A1, CYP19A2 (PMID 17081805)

Compound: enilconazole (MeSH C017435)
